Reaction: L-arabinono-1,4-lactone + H(+) + NADPH = NADP(+) + alpha-L-arabinopyanose
Mass and charge balanced.
Compounds:
- L-arabinono-1,4-lactone (MNXM1674; chebi:17100), C5H8O5, charge 0, SMILES O=C1O[C@@H](CO)[C@H](O)[C@H]1O
- H(+) (MNXM1; mnx:PROTON), H, charge 1, SMILES [H+]
- NADPH (MNXM738702; chebi:57783), C21H26N7O17P3, charge -4, SMILES NC(=O)C1=CN([C@@H]2O[C@H](COP(=O)([O-])OP(=O)([O-])OC[C@H]3O[C@@H](N4C=NC5=C4N=CN=C5N)[C@H](OP(=O)([O-])[O-])[C@@H]3O)[C@@H](O)[C@H]2O)C=CC1
- NADP(+) (MNXM5; chebi:58349), C21H25N7O17P3, charge -3, SMILES NC(=O)C1=CC=C[N+]([C@@H]2O[C@H](COP(=O)([O-])OP(=O)([O-])OC[C@H]3O[C@@H](N4C=NC5=C4N=CN=C5N)[C@H](OP(=O)([O-])[O-])[C@@H]3O)[C@@H](O)[C@H]2O)=C1
- alpha-L-arabinopyanose (MNXM735720; chebi:46987), C5H10O5, charge 0, SMILES O[C@@H]1[C@@H](O)[C@@H](O)CO[C@H]1O

The same reaction in each source database:
- KEGG: alpha-L-Arabinopyranose + NADP+ <=> L-Arabinono-1,4-lactone + NADPH + H+
- MetaCyc: alpha-L-arabinopyranose + NADP+ => L-arabinono-1,4-lactone + NADPH + H+
- Rhea: alpha-L-arabinopyanose + NADP(+) = L-arabinono-1,4-lactone + NADPH + H(+)
- ModelSEED: NADP + alpha-L-arabinopyranose = NADPH + H+ + L-Arabinono-1,4-lactone

Names: alpha-L-arabinopyranose:NADP+ 1-oxidoreductase; RXN-8774.c.metaexp.ARABINOSE_NADP_NADPH; L-arabinose 1-dehydrogenase [NAD(P)(+)]; L-arabinose 1-dehydrogenase
EC numbers: 1.1.1.376 (L-arabinose 1-dehydrogenase [NAD(P)(+)]); 1.1.1.46 (L-arabinose 1-dehydrogenase)
Source identifiers: KEGG R12972, MetaCyc RXN-21507, Rhea 42664, ModelSEED rxn37366
MetaNetX MNXR168202
